Organism: Marinomonas sp. (strain MWYL1)

Member: Bifunctional protein FolD, gene folD (Mmwyl1_3759), UniProt A6W1T1, EC 1.5.1.5, 3.5.4.9
  (6R)-5,10-methylene-5,6,7,8-tetrahydrofolate + NADP(+) = (6R)-5,10-methenyltetrahydrofolate + NADPH [RHEA:22812]
  (6R)-5,10-methenyltetrahydrofolate + H2O = (6R)-10-formyltetrahydrofolate + H(+) [RHEA:23700]
  Function: Catalyzes the oxidation of 5,10-methylenetetrahydrofolate to 5,10-methenyltetrahydrofolate and then the hydrolysis of 5,10-methenyltetrahydrofolate to 10-formyltetrahydrofolate.
  Evidence for the pathway: by sequence model
Member: Serine hydroxymethyltransferase, gene glyA (Mmwyl1_2283), UniProt A6VXM6, EC 2.1.2.1
  (6R)-5,10-methylene-5,6,7,8-tetrahydrofolate + glycine + H2O = (6S)-5,6,7,8-tetrahydrofolate + L-serine [RHEA:15481]
  Cofactors: pyridoxal 5'-phosphate
  Location: Cytoplasm
  Evidence for the pathway: by sequence model

Pathway: tetrahydrofolate interconversion (one-carbon metabolism) in Marinomonas sp. (strain MWYL1).
